Enzyme class EC 2.3.3.-: Transferases > Acyltransferases > Acyl groups converted into alkyl groups on transfer

Members:

- EC 2.3.3.1: citrate (Si)-synthase. oxaloacetate + acetyl-CoA + H2O = citrate + CoA + H(+)
- EC 2.3.3.2: decylcitrate synthase. dodecanoyl-CoA + oxaloacetate + H2O = (2S,3S)-2-hydroxytridecane-1,2,3-tricarboxylate + CoA + H(+)
- EC 2.3.3.3: citrate (Re)-synthase. oxaloacetate + acetyl-CoA + H2O = citrate + CoA + H(+)
- EC 2.3.3.4: decylhomocitrate synthase. dodecanoyl-CoA + 2-oxoglutarate + H2O = (3S,4S)-3-hydroxytetradecane-1,3,4-tricarboxylate + CoA + H(+)
- EC 2.3.3.5: 2-methylcitrate synthase. propanoyl-CoA + oxaloacetate + H2O = (2S,3S)-2-methylcitrate + CoA + H(+)
- EC 2.3.3.6: 2-ethylmalate synthase. 2-oxobutanoate + acetyl-CoA + H2O = (R)-2-ethylmalate + CoA + H(+)
- EC 2.3.3.7: 3-ethylmalate synthase. butanoyl-CoA + glyoxylate + H2O = 3-ethylmalate + CoA + H(+)
- EC 2.3.3.8: ATP citrate synthase. oxaloacetate + acetyl-CoA + ADP + phosphate = citrate + ATP + CoA
- EC 2.3.3.9: malate synthase. glyoxylate + acetyl-CoA + H2O = (S)-malate + CoA + H(+)
- EC 2.3.3.10: hydroxymethylglutaryl-CoA synthase. acetoacetyl-CoA + acetyl-CoA + H2O = (3S)-3-hydroxy-3-methylglutaryl-CoA + CoA + H(+)
- EC 2.3.3.11: 2-hydroxyglutarate synthase. propanoyl-CoA + glyoxylate + H2O = 2-hydroxyglutarate + CoA + H(+)
- EC 2.3.3.12: 3-propylmalate synthase. pentanoyl-CoA + glyoxylate + H2O = 3-propylmalate + CoA + H(+)
- EC 2.3.3.13: 2-isopropylmalate synthase. 3-methyl-2-oxobutanoate + acetyl-CoA + H2O = (2S)-2-isopropylmalate + CoA + H(+)
- EC 2.3.3.14: homocitrate synthase. acetyl-CoA + 2-oxoglutarate + H2O = (2R)-homocitrate + CoA + H(+)
- EC 2.3.3.15: sulfoacetaldehyde acetyltransferase. acetyl phosphate + sulfite + H(+) = sulfoacetaldehyde + phosphate
- EC 2.3.3.16: citrate synthase (unknown stereospecificity). oxaloacetate + acetyl-CoA + H2O = citrate + CoA + H(+)
- EC 2.3.3.17: methylthioalkylmalate synthase. an omega-(methylsulfanyl)-2-oxoalkanoate + acetyl-CoA + H2O = a 2-(omega-methylsulfanyl)alkylmalate + CoA + H(+)
- EC 2.3.3.18: 2-phosphinomethylmalate synthase. 3-(hydrohydroxyphosphoryl)pyruvate + acetyl-CoA + H2O = phosphinomethylmalate + CoA + H(+)
- EC 2.3.3.19: 2-phosphonomethylmalate synthase. 3-phosphonopyruvate + acetyl-CoA + H2O = (R)-2-(phosphonomethyl)malate + CoA + H(+)
- EC 2.3.3.20: acyl-CoA:acyl-CoA alkyltransferase. a 1,2-saturated acyl-CoA + an acyl-CoA + H2O = an (R)-2-alkyl-3-oxoalkanoate + 2 CoA + H(+)
- EC 2.3.3.21: (R)-citramalate synthase. pyruvate + acetyl-CoA + H2O = (3R)-citramalate + CoA + H(+)
- EC 2.3.3.22: 3-carboxymethyl-3-hydroxy-acyl-[ACP] synthase. a 3-oxoacyl-[ACP] + acetyl-[ACP] + H2O = a 3-carboxymethyl-3-hydroxy-acyl-[ACP] + holo-[ACP] + H(+)
